Reaction: (R)-reticuline + [Reduced NADPH---hemoprotein reductase] + O2 = salutaridine + [Oxidized NADPH---hemoprotein reductase] + 2 H2O
Not balanced or not checked.
Compounds:
- (R)-reticuline (MNXM1699; chebi:58144), C19H24NO4, charge 1, SMILES COC1=CC2=C(C=C1O)[C@@H](CC1=CC(O)=C(OC)C=C1)[NH+](C)CC2
- [Reduced NADPH---hemoprotein reductase] (MNXM728239; keggC:C03024)
- O2 (MNXM735438; chebi:15379), O2, charge 0, SMILES O=O
- salutaridine (MNXM2280; metacycM:SALUTARIDINE), C19H22NO4, charge 1, SMILES COC1=C[C@]23CC[NH+](C)[C@H](CC4=C2C(O)=C(OC)C=C4)C3=CC1=O
- [Oxidized NADPH---hemoprotein reductase] (MNXM729103; keggC:C03161)
- H2O (WATER; mnx:WATER), H2O, charge 0, SMILES [H]O[H]

The same reaction in each source database:
- KEGG: (R)-Reticuline + [Reduced NADPH---hemoprotein reductase] + Oxygen <=> Salutaridine + [Oxidized NADPH---hemoprotein reductase] + 2 H2O

Names: (R)-reticuline,[reduced NADPH---hemoprotein reductase]:oxygen oxidoreductase (C-C phenol-coupling); salutaridine synthase
EC numbers: 1.14.19.67 (salutaridine synthase)
Source identifiers: KEGG R04696
MetaNetX MNXR148908
